Lipid IV(A) biosynthesis in Nitratidesulfovibrio vulgaris (strain DSM 19637 / Miyazaki F) (Desulfovibrio vulgaris)

Class: Glycolipid biosynthesis

Sub-pathway: lipid IV(A) from (3R)-3-hydroxytetradecanoyl-[acyl-carrier-protein] and UDP-N-acetyl-alpha-D-glucosamine
Step 6 of 6: Tetraacyldisaccharide 4'-kinase, gene lpxK (DvMF_0926), UniProt B8DP49, EC 2.7.1.130
  a lipid A disaccharide + ATP = a lipid IVA + ADP + H(+) [RHEA:67840]
  Evidence for the pathway: by sequence model
